Organism: Homo sapiens
Category: Drug Action

## Compounds and other labels in the diagram
Amlodipine

Pathway: Amlodipine Drug Metabolism Action Pathway (PW144507)